uncharacterized protein
KEGG ortholog K09729

[Functional classification]
- KEGG Orthology (KO) > Not Included in Pathway or Brite > Poorly characterized > Function unknown

[Cross-references]
- COG: COG1852
